Bucladesine
Drosophila melanogaster, Comparative Toxicogenomics Database, MeSH D003994

Interactions in context:
- NSYB protein results in increased susceptibility to Bucladesine (PMID 10087058)
